TRPV3
Organism: Homo sapiens

Complexes listed under this subunit:
1. TRPV3 x4 [PDB; PDB:8gkg, PDB:9dij, PDB:7xj1, PDB:8v6l, PDB:6ot2, PDB:6mhx, PDB:6mhv, PDB:8v6m]